Reaction: Benzoyl-CoA + Cinnamyl alcohol <-> Coenzyme A + Cinnamyl benzoate (SABIO-RK)
MetaNetX Reaction: MNXR172649

Clarkia breweri: benzyl alcohol O-benzoyltransferase (EC 2.3.1.196), Q8GT21. Source: Characterization of an acyltransferase capable of synthesizing benzylbenzoate and other volatile esters in flowers and damaged leaves of Clarkia breweri (PMID 12226525).
  Cinnamyl alcohol + Benzoyl-CoA => Cinnamyl benzoate + Coenzyme A; tissue flower; rate law Michaelis-Menten; recombinant; pH 7.7, 22 °C; kcat 4.6 s^-1, kcat/Km(Cinnamyl alcohol) 4.72e+10 M^-1 s^-1, Km(Cinnamyl alcohol) 9.78e-05 M